Relations of Homo sapiens B4GALT4 in Comparative Toxicogenomics Database, through Pathway Commons
Gene-to-gene relations here were derived automatically, often by joining two papers through a shared chemical. They need not mean that one gene acts on the other.

B4GALT4 has its expression controlled by NOG [PMID 27188386]; PPARA [PMID 19710929].
B4GALT4 is affected by 2-methylcholine [PMID 21179406]; acrolein [PMID 32699268]; alpha-pinene [PMID 32699268]; aristolochic acid A [PMID 33212167]; benzo[a]pyrene [PMID 27901495]; bisphenol A [PMID 25181051, 31601247, 36232920]; carbamazepine [PMID 25979313]; copper(II) sulfate [PMID 19549813]; diazinon [PMID 22964155]; dorsomorphin [PMID 27188386]; gallic acid [PMID 34408198]; ivermectin [PMID 32959892]; methylmercury chloride [PMID 23179753, 28001369]; ozone [PMID 32699268]; phenylmercury acetate [PMID 26272509, 27188386]; pirinixic acid [PMID 19710929]; quercetin [PMID 21632981]; testosterone enanthate [PMID 17440010]; trichostatin A [PMID 24935251, 26272509, 27188386]; urethane [PMID 28818685]; valproic acid [PMID 19101580, 24383497, 25979313, 26272509, 27188386]; volatile organic compound [PMID 32699268].